ACSL4 (Homo sapiens): relations recorded in PhosphoSitePlus

ACSL4 has its phosphorylation controlled by CDK1 [PMID 21712546, 21983960, 23186163, 23312004, 25814448, 37428466]; PRKCB [PMID 35027735].